A human signalling or metabolic network element (an asterisk marks a variant)

[Definition]
As -- AS3MT >> GSTO1 -> MMA -| CxII

[Steps]
1. As (Arsenic (V)) is converted or moved to MMA (Methanearsonous acid) by AS3MT, then GSTO1.
2. MMA inhibits CxII (SDHA+SDHB+SDHC+SDHD).

[Perturbants]
C20296 (As)  Arsenic (V)

[Metabolites]
Methanearsonous acid (C07295)

[Genes]
AS3MT; arsenite methyltransferase (GeneID 57412)
GSTO1; glutathione S-transferase omega 1 (GeneID 9446)
SDHA; succinate dehydrogenase complex flavoprotein subunit A (GeneID 6389)
SDHB; succinate dehydrogenase complex iron sulfur subunit B (GeneID 6390)
SDHC; succinate dehydrogenase complex subunit C (GeneID 6391)
SDHD; succinate dehydrogenase complex subunit D (GeneID 6392)

This network is Arsenic to electron transfer in complex II.
KEGG network element N01392, Homo sapiens
Type: Pathogen

[Network maps]
Mitochondrial ROS formation (cancer) (nt06252)

[Pathways]
Chemical carcinogenesis - reactive oxygen species (hsa05208)

[Diseases]
Bladder cancer (H00022)
Non-small cell lung cancer (H00014)
Small cell lung cancer (H00013)

[References]
Hubaux R et al. Molecular features in arsenic-induced lung tumors. Mol Cancer 12:20 (2013) doi:10.1186/1476-4598-12-20
Henkler F et al. The role of oxidative stress in carcinogenesis induced by metals and xenobiotics. Cancers (Basel) 2:376-96 (2010) doi:10.3390/cancers2020376
Hu Y et al. The Role of Reactive Oxygen Species in Arsenic Toxicity. Biomolecules 10:240 (2020) doi:10.3390/biom10020240
Faita F et al. Arsenic-induced genotoxicity and genetic susceptibility to arsenic-related pathologies. Int J Environ Res Public Health 10:1527-46 (2013) doi:10.3390/ijerph10041527
